Candidate Homo sapiens genes, from OCR of the figure and alias matching: HBEGF, EGFR, SPHK2

Caption: Meningitic E. coli penetration of the BBB follows the microbial-host interactions contributing to HBMEC invasion, via exploiting specific host cell signaling molecules. During the HBMEC invasion, meningitic E. coli strains activate SphK2, which catalyzes the synthesis of S1P from sphingosine. S1P is then secreted outside and acts on S1P receptor S1P2. S1P interaction with S1P2 is involved in the activation of EGFR, as well as the up-regulation and release of EGFR-related ligand HB-EGF, which is proteolytically processed by metalloproteinases. The released HB-EGF binds to the extracellular ligand-binding domain of EGFR and leads to tyrosine phosphorylation of the EGFR cytoplasmic kinase domain. This SphK2-S1P-S1P2-EGFR cascade induces the activation of c-Src tyrosine kinase, an intracellular mediator that has been shown to regulate host cell actin cytoskeleton rearrangements, leading to E. coli invasion of HBMEC.
Paper: Sphingosine 1-Phosphate Activation of EGFR As a Novel Target for Meningitic Escherichia coli Penetration of the Blood-Brain Barrier. Xiangru Wang, et al. PLoS Pathog. 2016 Oct;12(10):e1005926. PMC5053521, F6
Pathway figure: Sphingosine 1-Phosphate Activation of EGFR As a Novel Target for Meningitic Escherichia coli Penetration of the Blood-Brain Barrier
